Pathway figure: Mechanism by which apigenin induces apoptosis and suppresses cell growth in HCT-116 cells
Paper: Molecular targets of apigenin in colorectal cancer cells: Involvement of p21, NAG-1 and p53. Yi Zhong, et al. Eur J Cancer. ;46(18):3365-3374. PMC2988105, F6
Candidate Homo sapiens genes, from OCR of the figure and alias matching: GDF15, ATM, TP53

Caption: Mechanism by which apigenin induces apoptosis and suppresses cell growth in HCT-116 cells. Apigenin affects the PKCδ pathway to increase p21 and NAG-1 expressions, followed by inducing apoptosis and inhibiting cell proliferation. Phosphor-p53 at Ser-37 and Ser-15, which are active forms, were increased by apigenin through the ATM pathway. Overall, apigenin affects p21 and NAG-1 expression in a p53- independent pathway.
